Regulon: NrdR regulon
Species: Ralstonia eutropha H16
Database: RegPrecise 3
Biological process: Deoxyribonucleotide biosynthesis
Effector: Deoxyribonucleotides
Regulator family: NrdR
Regulator locus tag: H16_A2835
Regulog: NrdR - Ralstonia
Regulator type: Transcription factor
Regulation mode: repressor
Size: 4 genes in 2 operons
Method: comparative genomics reconstruction; positions are relative to the first gene's start codon

Regulated operons:
- nrdA. Site: ACACTATATCTAGTAG at -240 (score 5). Genes: nrdA (H16_A3235): Ribonucleotide reductase of class Ia (aerobic), alpha subunit (EC 1.17.4.1).
- nrdD-PHG239-nrdG. Sites: AAACTACATATAGTGT at -67 (score 5.3); TCCCCGCATCTAGTGT at -36 (score 3.8). Genes: nrdD (PHG240): Ribonucleotide reductase of class III (anaerobic), large subunit (EC 1.17.4.2); PHG239: hypothetical protein; nrdG (PHG238): Ribonucleotide reductase of class III (anaerobic), activating protein (EC 1.97.1.4).
